SLC2A6 (Homo sapiens): relations recorded in Recon X
These relations were computed from reaction records, so a cited paper may support only one of the underlying steps.

SLC2A6 catalyses a step that follows the step catalysed by AMY1A [PMID 385176, 890964, 1701966, 2182619, 2656669, 3103217 and 26 more]; AMY1B [PMID 385176, 890964, 1701966, 2182619, 2656669, 3103217 and 26 more]; AMY1C [PMID 385176, 890964, 1701966, 2182619, 2656669, 3103217 and 26 more]; AMY2A [PMID 385176, 890964, 1701966, 2182619, 2656669, 3103217 and 26 more]; AMY2B [PMID 385176, 890964, 1701966, 2182619, 2656669, 3103217 and 26 more]; FASN [PMID 1701966, 2182619, 2656669, 3103217, 3109378, 3170580 and 24 more]; GANC [PMID 1701966, 2182619, 2656669, 3103217, 3170580, 3399500 and 25 more]; GBA1 [PMID 1701966, 2182619, 2656669, 3103217, 3170580, 3399500 and 24 more]; LCT [PMID 1701966, 1756912, 1918382, 2182619, 2656669, 3103217 and 53 more]; LYZL1 [PMID 385176, 890964, 1701966, 2182619, 2656669, 3103217 and 26 more]; MGAM [PMID 1560017, 1701966, 1756912, 1918382, 2182619, 2656669 and 50 more]; PGGHG [PMID 1701966, 2182619, 2656669, 3103217, 3170580, 3399500 and 23 more]; PYGB [PMID 1701966, 2182619, 2656669, 3103217, 3170580, 3346228 and 24 more]; PYGL [PMID 1701966, 2182619, 2656669, 3103217, 3170580, 3346228 and 24 more]; PYGM [PMID 1701966, 2182619, 2656669, 3103217, 3170580, 3346228 and 24 more]; SI [PMID 807575, 1560017, 1701966, 1756912, 1918382, 2182619 and 55 more]; SLC2A1 [PMID 1701966, 2182619, 2656669, 3103217, 3170580, 3399500 and 24 more]; SLC3A1 [PMID 1701966, 2182619, 2656669, 3103217, 3170580, 3399500 and 23 more]; SLC3A2 [PMID 1701966, 2182619, 2656669, 3103217, 3170580, 3399500 and 23 more]; SLC5A1 [PMID 1701966, 2182619, 2656669, 3103217, 3170580, 3399500 and 25 more]; SLC5A10 [PMID 1372904, 1415574, 1701966, 2182619, 2656669, 3103217 and 32 more]; SLC5A12 [PMID 1372904, 1415574, 1701966, 2182619, 2656669, 3103217 and 32 more]; SLC5A2 [PMID 1372904, 1415574, 1701966, 2182619, 2656669, 3103217 and 32 more]; SLC5A3 [PMID 1372904, 1415574, 1701966, 2182619, 2656669, 3103217 and 32 more]; SLC5A9 [PMID 1372904, 1415574, 1701966, 2182619, 2656669, 3103217 and 32 more].
SLC2A6 catalyses a step that follows the step catalysed by SLC7A9 [PMID 1701966, 2182619, 2656669, 3103217, 3170580, 3399500 and 23 more]; TREH [PMID 1697585, 1701966, 1756912, 1918382, 2182619, 2656669 and 53 more].
SLC2A6 catalyses a step that precedes the step catalysed by ACO1 [PMID 1701966, 2182619, 2656669, 3103217, 3170580, 3399500 and 27 more]; ACO2 [PMID 1701966, 2182619, 2656669, 3103217, 3170580, 3399500 and 27 more]; ACSL1 [PMID 1701966, 2182619, 2656669, 3103217, 3170580, 3399500 and 27 more]; ACSL3 [PMID 1701966, 2182619, 2656669, 3103217, 3170580, 3399500 and 27 more]; ACSL4 [PMID 1701966, 2182619, 2656669, 3103217, 3170580, 3399500 and 27 more]; ACSL5 [PMID 1701966, 2182619, 2656669, 3103217, 3170580, 3399500 and 27 more]; AKR1A1 [PMID 1701966, 2182619, 2656669, 3103217, 3170580, 3399500 and 25 more]; AKR1B1 [PMID 1420136, 1701966, 1756912, 1918382, 2112546, 2182619 and 54 more]; AKR7A2 [PMID 1701966, 2182619, 2656669, 3103217, 3170580, 3399500 and 25 more]; AMY1A [PMID 385176, 890964, 1701966, 2182619, 2656669, 3103217 and 26 more]; AMY1B [PMID 385176, 890964, 1701966, 2182619, 2656669, 3103217 and 26 more]; AMY1C [PMID 385176, 890964, 1701966, 2182619, 2656669, 3103217 and 26 more]; AMY2A [PMID 385176, 890964, 1701966, 2182619, 2656669, 3103217 and 26 more]; AMY2B [PMID 385176, 890964, 1701966, 2182619, 2656669, 3103217 and 26 more]; FASN [PMID 1701966, 2182619, 2656669, 3103217, 3109378, 3170580 and 24 more]; HK1 [PMID 1701966, 1756912, 1871135, 1918382, 2182619, 2656669 and 56 more]; HK2 [PMID 1701966, 1756912, 1871135, 1918382, 2182619, 2656669 and 54 more]; HK3 [PMID 1701966, 1756912, 1871135, 1918382, 2182619, 2656669 and 54 more]; HKDC1 [PMID 1701966, 1756912, 1871135, 1918382, 2182619, 2656669 and 54 more]; LYZL1 [PMID 385176, 890964, 1701966, 2182619, 2656669, 3103217 and 26 more]; SLC27A2 [PMID 1701966, 2182619, 2656669, 3103217, 3170580, 3399500 and 27 more]; SLC2A1 [PMID 1701966, 1756912, 1918382, 2182619, 2656669, 3103217 and 48 more]; SLC5A1 [PMID 1701966, 2182619, 2656669, 3103217, 3170580, 3399500 and 25 more]; SLC5A10 [PMID 1372904, 1415574, 1701966, 2182619, 2656669, 3103217 and 32 more]; SLC5A12 [PMID 1372904, 1415574, 1701966, 2182619, 2656669, 3103217 and 32 more].
SLC2A6 catalyses a step that precedes the step catalysed by SLC5A2 [PMID 1372904, 1415574, 1701966, 2182619, 2656669, 3103217 and 32 more]; SLC5A3 [PMID 1372904, 1415574, 1701966, 2182619, 2656669, 3103217 and 32 more]; SLC5A9 [PMID 1372904, 1415574, 1701966, 2182619, 2656669, 3103217 and 32 more].
SLC2A6 controls transport of the chemical D-glucopyranose [PMID 1701966, 2182619, 2656669, 3103217, 3170580, 3399500 and 23 more].